MNXR161950: Phospholipid: diacylglycerol acyltransferase (16:0/20:5(5Z,8Z,11Z,14Z,17Z)/18:2(9Z,12Z))

Reaction: 1,2-Diacyl-sn-glycerol(16:0/20:5(5Z,8Z,11Z,14Z,17Z)) (MNXM1091517) + Phosphatidylcholine(16:1(9Z)/18:2(9Z,12Z)) (MNXM1093737) = 1-16:1(9Z)-2-lysophosphatidylcholine (MNXM1091650) + Triacylglycerol (16:0/20:5(5Z,8Z,11Z,14Z,17Z)/18:2(9Z,12Z)) (MNXM1094181)
Not balanced or not checked.
Compounds:
- 1,2-Diacyl-sn-glycerol(16:0/20:5(5Z,8Z,11Z,14Z,17Z)) (MNXM1091517; biggM:12dgr160205n3)
- Phosphatidylcholine(16:1(9Z)/18:2(9Z,12Z)) (MNXM1093737; biggM:pc1619Z182n6)
- 1-16:1(9Z)-2-lysophosphatidylcholine (MNXM1091650; biggM:1agpc161)
- Triacylglycerol (16:0/20:5(5Z,8Z,11Z,14Z,17Z)/18:2(9Z,12Z)) (MNXM1094181; biggM:tag160205n3182n6)

The same reaction in each source database:
- BiGG PLDAGAT_PALM_EPA_LNA_PC_3_c (Phospholipid: diacylglycerol acyltransferase (16:0/20:5(5Z,8Z,11Z,14Z,17Z)/18:2(9Z,12Z))): 1-16:1(9Z)-2-lysophosphatidylcholine + Triacylglycerol (16:0/20:5(5Z,8Z,11Z,14Z,17Z)/18:2(9Z,12Z)) = 1,2-Diacyl-sn-glycerol(16:0/20:5(5Z,8Z,11Z,14Z,17Z)) + Phosphatidylcholine(16:1(9Z)/18:2(9Z,12Z))
